Reaction: UDP + lipid A disaccharide (H. pylori) + H(+) = UDP-2-N-[(3R)-3-hydroxyoctadecanoyl]-3-O-[(3R)-3-hydroxyhexadecanoyl]-alpha-D-glucosamine + lipid X (H. pylori)
Mass and charge balanced.

The same reaction in each source database:
- MetaCyc: lipid X (H. pylori) + UDP-2-N-[(3R)-3-hydroxyoctadecanoyl]-3-O-[(3R)-3-hydroxyhexadecanoyl]-alpha-D-glucosamine => lipid A disaccharide (H. pylori) + UDP + H+

Names: lipid-A-disaccharide synthase
EC numbers: 2.4.1.182 (lipid-A-disaccharide synthase)
Source identifiers: MetaCyc RXN2DNV-2
MetaNetX MNXR200620
